MNXR196681: reaction in the MetaNetX namespace

Reaction: kauralexin B1 + 2 a reduced flavin + 2 O2 = kauralexin B3 + 2 an oxidized flavin + 3 H2O
Not balanced or not checked.
Compounds:
- kauralexin B1 (MNXM1365608; metacycM:CPD-13542), C20H29O2, charge -1, SMILES CC1(C)CCC[C@]2(C)[C@@H]1CC[C@]13C=C(C(=O)[O-])[C@H](CC[C@H]12)C3
- a reduced flavin (MNXM728238; chebi:62787), C12H11N4O2*, charge 0, SMILES [*]N1C2=CC(C)=C(C)C=C2NC2=C1NC(=O)NC2=O
- O2 (MNXM735438; chebi:15379), O2, charge 0, SMILES O=O
- kauralexin B3 (MNXM1365612; metacycM:CPD-13544), C20H27O3, charge -1, SMILES C[C@@]12CCC[C@@](C)(C=O)[C@H]1CC[C@]13C=C(C(=O)[O-])[C@H](CC[C@H]12)C3
- an oxidized flavin (MNXM729100; chebi:60531), C12H8N4O2*, charge -1, SMILES [*]N1C2=CC(C)=C(C)C=C2N=C2C(=O)[N-]C(=O)N=C21
- H2O (WATER; mnx:WATER), H2O, charge 0, SMILES [H]O[H]
EC numbers: 1.14.14

The same reaction in each source database:
- MetaCyc RXN-12600: kauralexin B1 + 2 dioxygen + 2 a reduced [NADPH-hemoprotein reductase] => kauralexin B3 + 3 H2O + 2 an oxidized [NADPH-hemoprotein reductase]
